Synthesis and degradation of ketone bodies
Source: KEGG, through Pathway Commons. Organism: Homo sapiens.
Linked maps: Butanoate metabolism; Fatty acid degradation; Pyruvate metabolism
Genes (2): BDH1, OXCT2
Small molecules (5): (R)-3-hydroxybutyric acid; acetoacetic acid; acetoacetyl-CoA; succinic acid; succinyl-CoA
The pairs below are inferred automatically from reactions and complexes. Any citations are for those, not for the pair itself.

Relations between its molecules:
- BDH1 catalyses a step that precedes the step catalysed by OXCT2 [PMID 1639787, 8751852, 11756565].
- OXCT2 catalyses a step that precedes the step catalysed by BDH1.
- acetoacetic acid is consumed under control of BDH1; OXCT2 [PMID 8751852, 11756565].
- Each of acetoacetyl-CoA, succinyl-CoA, succinic acid is consumed under control of OXCT2.
- (R)-3-hydroxybutyric acid is consumed under control of BDH1 [PMID 1639787].
- acetoacetic acid is used to produce acetoacetyl-CoA, succinic acid; (R)-3-hydroxybutyric acid [PMID 1639787].
- Each of acetoacetyl-CoA, succinic acid is used to produce acetoacetic acid, succinyl-CoA.
- succinyl-CoA is used to produce acetoacetyl-CoA, succinic acid.
- (R)-3-hydroxybutyric acid is used to produce acetoacetic acid [PMID 1639787].
- BDH1 controls production of acetoacetic acid [PMID 1639787]; (R)-3-hydroxybutyric acid.
- OXCT2 controls production of acetoacetic acid, acetoacetyl-CoA, succinic acid, succinyl-CoA.
- acetoacetic acid reacts with succinyl-CoA.
- acetoacetyl-CoA reacts with succinic acid.